tetrahydropalmatine
Mus musculus, Comparative Toxicogenomics Database, MeSH C014215

Tetrahydropalmatine results in decreased expression of mRNA:
- Esr1, Gsk3b, Mmp9, Ptgs2, Slc6a4 (PMID 37606869)
- Cyp1a2 (PMID 28257954)

Tetrahydropalmatine results in decreased secretion of protein:
- Ckb (PMID 37606869)

Tetrahydropalmatine results in decreased expression of protein:
- Cyp1a2 (PMID 28257954)

Effects on cell and tissue processes:
- tetrahydropalmatine promotes the reaction [INS protein results in increased establishment of protein localization to plasma membrane], in 3T3-L1 Cells (PMID 30591588)
- tetrahydropalmatine promotes the reaction [[INS protein results in increased establishment of protein localization to plasma membrane] which affects the localization of SLC2A4 protein], in 3T3-L1 Cells (PMID 30591588)
- tetrahydropalmatine inhibits the reaction [Oxaliplatin results in increased response to cold], in Foot (PMID 34252480)
- tetrahydropalmatine results in decreased xenobiotic transport, in Ganglia, Spinal, Neurons (PMID 34252480)
- [tetrahydropalmatine results in decreased xenobiotic transport] which results in decreased import of Oxaliplatin, in Ganglia, Spinal, Neurons (PMID 34252480)
